Pathway figure: Essential Role of FoxO1 in the Regulation of Macrophage Function
Paper: The Essential Role of FoxO1 in the Regulation of Macrophage Function. Shan Jie Rong, et al. Biomed Res Int. 2022;2022:1068962. PMC9388302, F2
Text mining of the figure suggests these Homo sapiens genes: PDK1, FOXO1, SIRT1, SIRT6, PML

Caption: Activity of FoxO1 is under tightly control in macrophage. Protein phosphorylation, acetylation and ubiquitination are the major post-translational modification forms that affect the expression level, subcellular distribution and the transcriptional activity of FoxO1. Phosphorylation, PI3K/AKT signaling pathway mediates the phosphorylation of FoxO1, whereas phosphorylation inhibits its function by promoting the nuclear exportation and subsequent protein degradation; Acetylation, Deacetylation of FoxO1 is essential for its nuclear translocation and functional activity during which process SIRTs are the key regulators in macrophage; Ubiquitination, the degradation of FoxO1 ubiquitination mainly dependents on ubiquitination in macrophages. The phosphorylation combined with acetylation and ubiquitination orchestrates FoxO1 function. The phosphorylation leads to an increased nuclear exportation of FoxO1, the exported FoxO1 is ubiquitinated and subsequently degraded in cytoplasmic proteasomes. On the contrary, the acetylation of FoxO1 fosters the nuclear transcription and negatively regulates the ubiquitination. PML, Promyelocytic Leukemia Nuclear Bodies; SIRT6, sirtuin-6 (NAD-dependent protein deacetylase sirtuin-6).
